RNF150
Organism: Homo sapiens
Identifier: Q9ULK6
Protein name: RING finger protein 150

Regulation collected from pathway and interaction resources:
BIRC6+RPS27A complex activates RNF150 [SIGNOR; PMID 34199813]
BIRC6+UBA52 complex activates RNF150 [SIGNOR; PMID 34199813]
BIRC6+UBB complex activates RNF150 [SIGNOR; PMID 34199813]
BIRC6+UBC complex activates RNF150 [SIGNOR; PMID 34199813]
RPS27A+UBE2A complex activates RNF150 [SIGNOR; PMID 34199813]
RPS27A+UBE2B complex activates RNF150 [SIGNOR; PMID 34199813]
RPS27A+UBE2C complex activates RNF150 [SIGNOR; PMID 34199813]
RPS27A+UBE2D1 complex activates RNF150 [SIGNOR; PMID 34199813]
RPS27A+UBE2D2 complex activates RNF150 [SIGNOR; PMID 34199813]
RPS27A+UBE2D3 complex activates RNF150 [SIGNOR; PMID 34199813]
RPS27A+UBE2D4 complex activates RNF150 [SIGNOR; PMID 34199813]
RPS27A+UBE2E1 complex activates RNF150 [SIGNOR; PMID 34199813]
RPS27A+UBE2E2 complex activates RNF150 [SIGNOR; PMID 34199813]
RPS27A+UBE2E3 complex activates RNF150 [SIGNOR; PMID 34199813]
RPS27A+UBE2G1 complex activates RNF150 [SIGNOR; PMID 34199813]
RPS27A+UBE2G2 complex activates RNF150 [SIGNOR; PMID 34199813]
RPS27A+UBE2H complex activates RNF150 [SIGNOR; PMID 34199813]
RPS27A+UBE2I complex activates RNF150 [SIGNOR; PMID 34199813]
RPS27A+UBE2J1 complex activates RNF150 [SIGNOR; PMID 34199813]
RPS27A+UBE2J2 complex activates RNF150 [SIGNOR; PMID 34199813]
RPS27A+UBE2K complex activates RNF150 [SIGNOR; PMID 34199813]
RPS27A+UBE2L3 complex activates RNF150 [SIGNOR; PMID 34199813]
RPS27A+UBE2L5 complex activates RNF150 [SIGNOR; PMID 34199813]
RPS27A+UBE2L6 complex activates RNF150 [SIGNOR; PMID 34199813]
RPS27A+UBE2M complex activates RNF150 [SIGNOR; PMID 34199813]
RPS27A+UBE2N complex activates RNF150 [SIGNOR; PMID 34199813]
RPS27A+UBE2NL complex activates RNF150 [SIGNOR; PMID 34199813]
RPS27A+UBE2Q1 complex activates RNF150 [SIGNOR; PMID 34199813]
RPS27A+UBE2Q2 complex activates RNF150 [SIGNOR; PMID 34199813]
RPS27A+UBE2R2 complex activates RNF150 [SIGNOR; PMID 34199813]
RPS27A+UBE2S complex activates RNF150 [SIGNOR; PMID 34199813]
RPS27A+UBE2T complex activates RNF150 [SIGNOR; PMID 34199813]
RPS27A+UBE2U complex activates RNF150 [SIGNOR; PMID 34199813]
RPS27A+UBE2V1 complex activates RNF150 [SIGNOR; PMID 34199813]
RPS27A+UBE2V2 complex activates RNF150 [SIGNOR; PMID 34199813]
RPS27A+UBE2W complex activates RNF150 [SIGNOR; PMID 34199813]
RPS27A+UBE2Z complex activates RNF150 [SIGNOR; PMID 34199813]
UBA52+UBE2A complex activates RNF150 [SIGNOR; PMID 34199813]
UBA52+UBE2B complex activates RNF150 [SIGNOR; PMID 34199813]
UBA52+UBE2C complex activates RNF150 [SIGNOR; PMID 34199813]
UBA52+UBE2D1 complex activates RNF150 [SIGNOR; PMID 34199813]
UBA52+UBE2D2 complex activates RNF150 [SIGNOR; PMID 34199813]
UBA52+UBE2D3 complex activates RNF150 [SIGNOR; PMID 34199813]
UBA52+UBE2D4 complex activates RNF150 [SIGNOR; PMID 34199813]
UBA52+UBE2E1 complex activates RNF150 [SIGNOR; PMID 34199813]
UBA52+UBE2E2 complex activates RNF150 [SIGNOR; PMID 34199813]
UBA52+UBE2E3 complex activates RNF150 [SIGNOR; PMID 34199813]
UBA52+UBE2G1 complex activates RNF150 [SIGNOR; PMID 34199813]
UBA52+UBE2G2 complex activates RNF150 [SIGNOR; PMID 34199813]
UBA52+UBE2H complex activates RNF150 [SIGNOR; PMID 34199813]
UBA52+UBE2I complex activates RNF150 [SIGNOR; PMID 34199813]
UBA52+UBE2J1 complex activates RNF150 [SIGNOR; PMID 34199813]
UBA52+UBE2J2 complex activates RNF150 [SIGNOR; PMID 34199813]
UBA52+UBE2K complex activates RNF150 [SIGNOR; PMID 34199813]
UBA52+UBE2L3 complex activates RNF150 [SIGNOR; PMID 34199813]
UBA52+UBE2L5 complex activates RNF150 [SIGNOR; PMID 34199813]
UBA52+UBE2L6 complex activates RNF150 [SIGNOR; PMID 34199813]
UBA52+UBE2M complex activates RNF150 [SIGNOR; PMID 34199813]
UBA52+UBE2N complex activates RNF150 [SIGNOR; PMID 34199813]
UBA52+UBE2NL complex activates RNF150 [SIGNOR; PMID 34199813]
UBA52+UBE2Q1 complex activates RNF150 [SIGNOR; PMID 34199813]
UBA52+UBE2Q2 complex activates RNF150 [SIGNOR; PMID 34199813]
UBA52+UBE2R2 complex activates RNF150 [SIGNOR; PMID 34199813]
UBA52+UBE2S complex activates RNF150 [SIGNOR; PMID 34199813]
UBA52+UBE2T complex activates RNF150 [SIGNOR; PMID 34199813]
UBA52+UBE2U complex activates RNF150 [SIGNOR; PMID 34199813]
UBA52+UBE2V1 complex activates RNF150 [SIGNOR; PMID 34199813]
UBA52+UBE2V2 complex activates RNF150 [SIGNOR; PMID 34199813]
UBA52+UBE2W complex activates RNF150 [SIGNOR; PMID 34199813]
UBA52+UBE2Z complex activates RNF150 [SIGNOR; PMID 34199813]
UBB+UBE2A complex activates RNF150 [SIGNOR; PMID 34199813]
UBB+UBE2B complex activates RNF150 [SIGNOR; PMID 34199813]
UBB+UBE2C complex activates RNF150 [SIGNOR; PMID 34199813]
UBB+UBE2D1 complex activates RNF150 [SIGNOR; PMID 34199813]
UBB+UBE2D2 complex activates RNF150 [SIGNOR; PMID 34199813]
UBB+UBE2D3 complex activates RNF150 [SIGNOR; PMID 34199813]
UBB+UBE2D4 complex activates RNF150 [SIGNOR; PMID 34199813]
UBB+UBE2E1 complex activates RNF150 [SIGNOR; PMID 34199813]
UBB+UBE2E2 complex activates RNF150 [SIGNOR; PMID 34199813]
UBB+UBE2E3 complex activates RNF150 [SIGNOR; PMID 34199813]
UBB+UBE2G1 complex activates RNF150 [SIGNOR; PMID 34199813]
UBB+UBE2G2 complex activates RNF150 [SIGNOR; PMID 34199813]
UBB+UBE2H complex activates RNF150 [SIGNOR; PMID 34199813]
UBB+UBE2I complex activates RNF150 [SIGNOR; PMID 34199813]
UBB+UBE2J1 complex activates RNF150 [SIGNOR; PMID 34199813]
UBB+UBE2J2 complex activates RNF150 [SIGNOR; PMID 34199813]
UBB+UBE2K complex activates RNF150 [SIGNOR; PMID 34199813]
UBB+UBE2L3 complex activates RNF150 [SIGNOR; PMID 34199813]
UBB+UBE2L5 complex activates RNF150 [SIGNOR; PMID 34199813]
UBB+UBE2L6 complex activates RNF150 [SIGNOR; PMID 34199813]
UBB+UBE2M complex activates RNF150 [SIGNOR; PMID 34199813]
UBB+UBE2N complex activates RNF150 [SIGNOR; PMID 34199813]
UBB+UBE2NL complex activates RNF150 [SIGNOR; PMID 34199813]
UBB+UBE2Q1 complex activates RNF150 [SIGNOR; PMID 34199813]
UBB+UBE2Q2 complex activates RNF150 [SIGNOR; PMID 34199813]
UBB+UBE2R2 complex activates RNF150 [SIGNOR; PMID 34199813]
UBB+UBE2S complex activates RNF150 [SIGNOR; PMID 34199813]
UBB+UBE2T complex activates RNF150 [SIGNOR; PMID 34199813]
UBB+UBE2U complex activates RNF150 [SIGNOR; PMID 34199813]
UBB+UBE2V1 complex activates RNF150 [SIGNOR; PMID 34199813]
UBB+UBE2V2 complex activates RNF150 [SIGNOR; PMID 34199813]
UBB+UBE2W complex activates RNF150 [SIGNOR; PMID 34199813]
UBB+UBE2Z complex activates RNF150 [SIGNOR; PMID 34199813]
UBC+UBE2A complex activates RNF150 [SIGNOR; PMID 34199813]
UBC+UBE2B complex activates RNF150 [SIGNOR; PMID 34199813]
UBC+UBE2C complex activates RNF150 [SIGNOR; PMID 34199813]
UBC+UBE2D1 complex activates RNF150 [SIGNOR; PMID 34199813]
UBC+UBE2D2 complex activates RNF150 [SIGNOR; PMID 34199813]
UBC+UBE2D3 complex activates RNF150 [SIGNOR; PMID 34199813]
UBC+UBE2D4 complex activates RNF150 [SIGNOR; PMID 34199813]
UBC+UBE2E1 complex activates RNF150 [SIGNOR; PMID 34199813]
UBC+UBE2E2 complex activates RNF150 [SIGNOR; PMID 34199813]
UBC+UBE2E3 complex activates RNF150 [SIGNOR; PMID 34199813]
UBC+UBE2G1 complex activates RNF150 [SIGNOR; PMID 34199813]
UBC+UBE2G2 complex activates RNF150 [SIGNOR; PMID 34199813]
UBC+UBE2H complex activates RNF150 [SIGNOR; PMID 34199813]
UBC+UBE2I complex activates RNF150 [SIGNOR; PMID 34199813]
UBC+UBE2J1 complex activates RNF150 [SIGNOR; PMID 34199813]
UBC+UBE2J2 complex activates RNF150 [SIGNOR; PMID 34199813]
UBC+UBE2K complex activates RNF150 [SIGNOR; PMID 34199813]
UBC+UBE2L3 complex activates RNF150 [SIGNOR; PMID 34199813]
UBC+UBE2L5 complex activates RNF150 [SIGNOR; PMID 34199813]
UBC+UBE2L6 complex activates RNF150 [SIGNOR; PMID 34199813]
UBC+UBE2M complex activates RNF150 [SIGNOR; PMID 34199813]
UBC+UBE2N complex activates RNF150 [SIGNOR; PMID 34199813]
UBC+UBE2NL complex activates RNF150 [SIGNOR; PMID 34199813]
UBC+UBE2Q1 complex activates RNF150 [SIGNOR; PMID 34199813]
UBC+UBE2Q2 complex activates RNF150 [SIGNOR; PMID 34199813]
UBC+UBE2R2 complex activates RNF150 [SIGNOR; PMID 34199813]
UBC+UBE2S complex activates RNF150 [SIGNOR; PMID 34199813]
UBC+UBE2T complex activates RNF150 [SIGNOR; PMID 34199813]
UBC+UBE2U complex activates RNF150 [SIGNOR; PMID 34199813]
UBC+UBE2V1 complex activates RNF150 [SIGNOR; PMID 34199813]
UBC+UBE2V2 complex activates RNF150 [SIGNOR; PMID 34199813]
UBC+UBE2W complex activates RNF150 [SIGNOR; PMID 34199813]
UBC+UBE2Z complex activates RNF150 [SIGNOR; PMID 34199813]
AR (Androgen receptor) regulates transcription of RNF150 [HTRIdb; PMID 20610535]

Intercellular roles and location: cell surface, intracellular, plasma membrane transmembrane, transmembrane, transmembrane predicted